OptFlux repository model iCM925: Fructose and mannose metabolism /// Glycolysis / Gluconeogenesis /// Inositol phosphate metabolism
Organism: an organism that the file does not name
1 reaction and 1 gene.

reaction | equation | compartment | EC | gene rule | PMID
TPI: Triose-phosphate isomerase | g3p <-> dhap | cytoplasm | 5.3.1.1 | Cbei_0599 | -